2,2-dialkylglycine decarboxylase (pyruvate) (EC 4.1.1.64): catalytic mechanism

Dialkylglycine decarboxylase (DGD) is a pyridoxal 5-phosphate (PLP) dependent enzyme which catalyses the decarboxylation dependent transamination between dialkylglycine and pyruvate. The dialkylglycine is decarboxylated to give CO2 and a dialkylketone whilst the amino group is transferred to the PLP cofactor from where it reacts with pyruvate to produce L-alanine. The resting state of most PLP dependent enzyme has the PLP linked covalently via a Schiff base to a lysine residue, referred to as the internal aldimime. The amino group of the substrate then reacts to replace the lysine, forming the external aldimime adduct. The PLP pyridoxal ring acts as an electron sink in the reaction. DGD has been shown by structural analysis to be a member of the type I fold family. The central PLP domain of the subunits (most members are dimers or oligomers with dihedral symmetry, DGD is a tetramer) is an alpha/beta structure with a unique seven stranded beta sheet.
Reference protein: 2,2-dialkylglycine decarboxylase, dgdA (P16932) of Burkholderia cepacia (Pseudomonas cepacia)
Reaction: 2,2-dialkylglycine zwitterion (CHEBI:57689) + hydron (CHEBI:15378) + pyruvate (CHEBI:15361) => L-alanine zwitterion (CHEBI:57972) + carbon dioxide (CHEBI:16526) + dialkyl ketone (CHEBI:18044)

Mechanism proposal 1 (rating 3 of 3): DGD is an unusual PLP dependent enzyme in that it catalyses both decarboxylation and transamination reactions in its ping pong catalytic cycle. The first half reaction is an oxidative decarboxylation. The external aldimime is formed by a transamination reaction where the substrate alpha amino group displaces the E-amino group of Lys272. This intermediate is activated towards decarboxylation through interactions with Arg406 and Glu210 which hold the external aldimine is an orientation which maximises overlap between the pi orbitals of the conjugated system, stabilising the transition state and therefore accelerating the rate of bond cleavage. Loss of carbon dioxide gives the quinoid, which on protonation of C(4) forms a ketimine intermediate. This is hydrolysed, resulting in the pyridoxamine form of DGD (DGD-PMP) and a ketone. The catalytic cycle is then completed by a classical transamination half-reaction between DGD-PMP and an alpha keto-acid, preferably pyruvate regenerating the aldehyde form of the coenzyme and giving an L-amino acid product.
Step 1. 
References: Mutational Analysis of Substrate Interactions with the Active Site of Dialkylglycine Decarboxylase (PMID:20540501); pH Studies on the Mechanism of the Pyridoxal Phosphate-Dependent Dialkylglycine Decarboxylase† (PMID:9890912); Role of Q52 in Catalysis of Decarboxylation and Transamination in Dialkylglycine Decarboxylase† (PMID:16342932); Structural and Mechanistic Analysis of Two Refined Crystal Structures of the Pyridoxal Phosphate-dependent Enzyme Dialkylglycine Decarboxylase (PMID:7799433); Directed evolution of the substrate specificity of dialkylglycine decarboxylase (PMID:25500286); Dialkylglycine decarboxylase structure: bifunctional active site and alkali metal sites. (PMID:8342040); doi:10.1021/bi001237a; Crystal structures of dialkylglycine decarboxylase inhibitor complexes (PMID:10556038)

Catalytic residues:
- Trp138 (Trp138 in PDB 1d7r chain A, CATH 3.40.640.10): steric role
- Glu210 (Glu210 in PDB 1d7r chain A, CATH 3.40.640.10): steric role, transition state stabiliser
- Asp243 (Asp243 in PDB 1d7r chain A, CATH 3.40.640.10): electrostatic stabiliser, increase electrophilicity
- Gln246 (Gln246 in PDB 1d7r chain A, CATH 3.40.640.10): electrostatic stabiliser
- Lys272 (Lys272 in PDB 1d7r chain A, CATH 3.40.640.10): covalent catalysis, proton shuttle (general acid/base)
- Arg406 (Arg406 in PDB 1d7r chain A, CATH 3.90.1150.10): steric role, transition state stabiliser
